CNP (2,3-cyclic nucleotide 3 phosphodiesterase)
Signalling relations curated in SPIKE. Organism: Homo sapiens.

Interacts with: MTNR1A (Y2H) [PMID 17145710]